Pathway figure: Pathways map adapted from KEGG metabolic pathways (ebl01100) of E
Paper: Reprogramme the E. coli metabolism by engineering a functional carbon-fixation pathway. Yu Chen, et al. J Biol Eng. 2026;20(NA). PMC12859837, F5

Caption: Pathways map adapted from KEGG metabolic pathways (ebl01100) of E. coli BL21(DE3) illustrates the connections between the affected metabolites and pathways. According to ANOVA results, metabolites that were significantly changed between the variants are shown in orange boxes, and those that were not significantly changed are in grey boxes. The white boxes give the metabolites that were not annotated from the GC-MS result. The approximate region of some pathways was highlighted with coloured shades, and the name of the pathway was displayed in green text. The two introduced enzymes, Rubisco and Prk, on the map, were given in blue. PRPP: 5-Phosphoribosyl diphosphate; PEP, Phosphoenolpyruvate; Gly3P, glycerol-3-phosphate; DHAP, dihydroxyacetone phosphate; Phosphate is abbreviated as ‘P’ in the metabolites, like fructose-6P represents fructose 6-phosphate
